MNXR115688: alkan-1-ol dehydrogenase (acceptor)

Reaction: a primary alcohol (MNXM1107912) + Acceptor (MNXM8975) = an aldehyde (MNXM277) + a reduced two electron carrier (MNXM36)
Not balanced or not checked.
Compounds:
- a primary alcohol (MNXM1107912; metacycM:Primary-Alcohols), CH3O*, charge 0, SMILES [*]CO
- Acceptor (MNXM8975; keggC:C00028)
- an aldehyde (MNXM277; chebi:17478), CHO*, charge 0, SMILES [*]C=O
- a reduced two electron carrier (MNXM36; metacycM:Donor-H2), H4*, charge 0, SMILES [H][*]([H])([H])[H]
EC numbers: 1.1.99.20 (alkan-1-ol dehydrogenase (acceptor))

The same reaction in each source database:
- MetaCyc ALKAN-1-OL-DEHYDROGENASE-ACCEPTOR-RXN: a primary alcohol + an oxidized electron carrier = an aldehyde + a reduced two electron carrier
